Ortholog: 5-epiaristolochene 1,3-dihydroxylase
KEGG ortholog K15805
Symbol: EAH, CYP71D20
EC: 1.14.14.149

Reactions catalysed
- 5-Epiaristolochene + 2 [Reduced NADPH---hemoprotein reductase] + 2 Oxygen <=> Capsidiol + 2 [Oxidized NADPH---hemoprotein reductase] + 2 H2O (R09573)

Pathways
- Sesquiterpenoid and triterpenoid biosynthesis (map00909)

Functional classification
- KEGG Orthology (KO) > Brite Hierarchies > Protein families: metabolism > Cytochrome P450
- Enzymes > 1. Oxidoreductases > 1.14  Acting on paired donors, with incorporation or reduction of molecular oxygen > 1.14.14  With reduced flavin or flavoprotein as one donor, and incorporation of one atom of oxygen into the other donor > 1.14.14.149  5-epiaristolochene 1,3-dihydroxylase
- Cytochrome P450 > Cytochrome P450, plant type > CYP71 family

Cross-references
- GO: 0102170

References
- Ralston L et al. Cloning, heterologous expression, and functional characterization of 5-epi-aristolochene-1,3-dihydroxylase from tobacco (Nicotiana tabacum). Arch Biochem Biophys 393:222-35 (2001) PMID:11556809 [CYP71D20]
